Reaction: N-acetyl-alpha-D-galactosamine (MNXM1105934) + General-Glycoprotein-Substrates (MNXM525832) = N-acetyl-a-D-glucosaminyl-glycoproteins (MNXM96217) + H2O (WATER)
Not balanced or not checked.
Compounds:
- N-acetyl-alpha-D-galactosamine (MNXM1105934; chebi:40356), C8H15NO6, charge 0, SMILES CC(=O)N[C@@H]1[C@@H](O)[C@@H](O)[C@@H](CO)O[C@@H]1O
- General-Glycoprotein-Substrates (MNXM525832; seedM:cpd27146)
- N-acetyl-a-D-glucosaminyl-glycoproteins (MNXM96217; seedM:cpd27611), C8H14NO6*, charge 0, SMILES [*]O[C@H]1O[C@H](CO)[C@@H](O)[C@H](O)[C@H]1NC(C)=O
- H2O (WATER; mnx:WATER), H2O, charge 0, SMILES [H]O[H]

The same reaction in each source database:
- ModelSEED: H2O + N-acetyl-a-D-glucosaminyl-glycoproteins = N-Acetyl-D-chondrosamine + General-Glycoprotein-Substrates

Names: alpha-N-acetyl-D-galactosaminide N-acetylgalactosaminohydrolase; 3.2.1.49-RXN.c; N-acetyl-alpha-D-galactosaminidase; N-acetyl-alpha-galactosaminidase; alpha-GalNAcase; alpha-N-acetylgalactosaminidase; alpha-NAGA; alpha-NAGAL; alpha-acetylgalactosaminidase; 3.2.1.49-RXN.l
EC numbers: 3.2.1.49 (alpha-N-acetylgalactosaminidase)
Source identifiers: ModelSEED rxn17966, ModelSEED rxn17967
MetaNetX MNXR174361
